RHEA:53484: androst-4-ene-3,11,17-trione + NADPH + H(+) = 17beta-hydroxyandrost-4-ene-3,11-dione + NADP(+)

Participants:
- androst-4-ene-3,11,17-trione [adrenosterone]: CHEBI:2495; formula C19H24O3, charge 0; SMILES C[C@]12CCC(=O)C=C1CC[C@@H]1[C@@H]2C(=O)C[C@]2(C)C(=O)CC[C@@H]12
- NADPH [NADPH(4−)]: CHEBI:57783; formula C21H26N7O17P3, charge -4; SMILES NC(=O)C1=CN([C@@H]2O[C@H](COP(=O)([O-])OP(=O)([O-])OC[C@H]3O[C@@H](n4cnc5c(N)ncnc54)[C@H](OP(=O)([O-])[O-])[C@@H]3O)[C@@H](O)[C@H]2O)C=CC1
- H(+) [hydron]: CHEBI:15378; formula H, charge 1; SMILES [H+]
- 17beta-hydroxyandrost-4-ene-3,11-dione [11-oxotestosterone]: CHEBI:34133; formula C19H26O3, charge 0; SMILES C[C@]12CC(=O)[C@H]3[C@@H](CCC4=CC(=O)CC[C@@]43C)[C@@H]1CC[C@@H]2O
- NADP(+) [NADP(3−)]: CHEBI:58349; formula C21H25N7O17P3, charge -3; SMILES NC(=O)c1ccc[n+]([C@@H]2O[C@H](COP(=O)([O-])OP(=O)([O-])OC[C@H]3O[C@@H](n4cnc5c(N)ncnc54)[C@H](OP(=O)([O-])[O-])[C@@H]3O)[C@@H](O)[C@H]2O)c1
Reaction SMILES (left to right): [H][C@@]12CCC3=CC(=O)CC[C@]3(C)[C@@]1([H])C(=O)C[C@]1(C)C(=O)CC[C@@]21[H].NC(=O)C1=CN([C@@H]2O[C@H](COP(=O)([O-])OP(=O)([O-])OC[C@H]3O[C@@H](N4C=NC5=C4N=CN=C5N)[C@H](OP(=O)([O-])[O-])[C@@H]3O)[C@@H](O)[C@H]2O)C=CC1.[H+]>>[H][C@@]12CCC3=CC(=O)CC[C@]3(C)[C@@]1([H])C(=O)C[C@]1(C)[C@@H](O)CC[C@@]21[H].NC(=O)C1=CC=C[N+]([C@@H]2O[C@H](COP(=O)([O-])OP(=O)([O-])OC[C@H]3O[C@@H](N4C=NC5=C4N=CN=C5N)[C@H](OP(=O)([O-])[O-])[C@@H]3O)[C@@H](O)[C@H]2O)=C1
Status: approved, chemically balanced.
Gene Ontology function: GO:0072582 17-beta-hydroxysteroid dehydrogenase (NADP+) activity
Cross-references: MetaCyc RXN-21984
Specific form of: a 17beta-hydroxy steroid + NADP(+) = a 17-oxo steroid + NADPH + H(+) (RHEA:69284)

Enzymes curated in Swiss-Prot (14 proteins, 7 organisms):
- Danio rerio (Zebrafish) (Brachydanio rerio): hsd17b3, 17-beta-hydroxysteroid dehydrogenase type 3 (Q6QA32; physiological direction left-to-right; experimental; PMID:16216911, PMID:27927697)
- Homo sapiens (Human): HSD17B3, 17-beta-hydroxysteroid dehydrogenase type 3 (P37058; physiological direction left-to-right; experimental; PMID:16216911, PMID:23856005, PMID:27927697); AKR1C3, Aldo-keto reductase family 1 member C3 (P42330; physiological direction left-to-right; experimental; PMID:31926269); AKR1D1, Aldo-keto reductase family 1 member D1 (P51857; physiological direction left-to-right; experimental; PMID:11342103, PMID:21255593); DHRS11, Dehydrogenase/reductase SDR family member 11 (Q6UWP2; physiological direction left-to-right; experimental; PMID:31926269)
- Bos taurus (Bovine): AKR1C3, Aldo-keto reductase family 1 member C3 (P05980; physiological direction left-to-right; by similarity); DHRS11, Dehydrogenase/reductase SDR family member 11 (Q3ZBV9; physiological direction left-to-right; by similarity)
- Mus musculus (Mouse): Hsd17b3, 17-beta-hydroxysteroid dehydrogenase type 3 (P70385; physiological direction left-to-right; by similarity); Dhrs11, Dehydrogenase/reductase SDR family member 11 (Q3U0B3; physiological direction left-to-right; by similarity); Akr1d1, Aldo-keto reductase family 1 member D1 (Q8VCX1; physiological direction left-to-right; by similarity)
- Oryctolagus cuniculus (Rabbit): AKR1D1, Aldo-keto reductase family 1 member D1 (Q9TV64; physiological direction left-to-right; by similarity)
- Pongo abelii (Sumatran orangutan) (Pongo pygmaeus abelii): AKR1C3, Aldo-keto reductase family 1 member C3 (Q5R7C9; physiological direction left-to-right; by similarity)
- Rattus norvegicus (Rat): Hsd17b3, 17-beta-hydroxysteroid dehydrogenase type 3 (O54939; physiological direction left-to-right; by similarity); Akr1d1, Aldo-keto reductase family 1 member D1 (P31210; physiological direction left-to-right; by similarity)

Literature: PMID:23856005, PMID:27927697, PMID:31926269, PMID:16216911
